A mathematical model (Homo sapiens)

Compartments: default (size 1) GO:0005623; blood (size 5) BTO:0000089

Species
- S_RNA [default]: symbol s28; initial 1; fixed; CHEBI:33699
- S_PROT [default]: symbol s36; initial 1; fixed; CHEBI:16541
- PXR_GENE [default]: symbol s46; initial 0.78; UniProt O75469 NR1I2; Ensembl ENSG00000144852
- PXR_RNA [default]: symbol s32; initial 0.007; UniProt O75469 NR1I2; Ensembl ENST00000337940
- PXR_PROT [default]: symbol s42; initial 99.9; UniProt O75469 NR1I2
- P [default]: symbol s30; initial 0; fixed
- GR_GENE [default]: symbol s40; initial 0.5; Ensembl ENSG00000113580; UniProt P04150 NR3C1
- GR_RNA [default]: symbol s33; initial 0.0008; Ensembl ENST00000343796; UniProt P04150 NR3C1
- GR_PROT [default]: symbol s39; initial 47.24; UniProt P04150 NR3C1
- Cort [default]: symbol s114; initial 1.14; CHEBI:17650
- CYP_GENE [default]: symbol s155; initial 0.82976; UniProt P08684 CYP3A4; Ensembl ENSG00000160868
- CYP_PROT [default]: symbol s172; initial 104; UniProt P08684 CYP3A4
- CYP_RNA [default]: symbol s173; initial 0.075; UniProt P08684 CYP3A4; Ensembl ENST00000336411
- TAT_RNA [default]: symbol s185; initial 0.1; Ensembl ENST00000355962; UniProt P17735 TAT
- GRgene_GRprot_Cort [default]: symbol s84; initial 0.33; CHEBI:17650; Ensembl ENSG00000113580; UniProt P04150 NR3C1
- CYPgene_PXRprot_Cort [default]: symbol s165; initial 0.00024; CHEBI:17650; Ensembl ENSG00000160868; UniProt O75469 NR1I2
- PXRgene_GRprot_Cort [default]: symbol s109; initial 0.05; CHEBI:17650; Ensembl ENSG00000144852; UniProt P04150 NR3C1
- GRprot_Cort [default]: symbol s87; initial 32.36; CHEBI:17650; UniProt P04150 NR3C1
- PXRprot_Cort [default]: symbol s119; initial 0.01; CHEBI:17650; UniProt O75469 NR1I2
- TATgene_GRprot_Cort [default]: symbol s183; initial 0.02; CHEBI:17650; Ensembl ENSG00000198650; UniProt P04150 NR3C1
- TAT_GENE [default]: symbol s178; initial 0.81; UniProt P17735 TAT; Ensembl ENSG00000198650
- Cort_degr [default]: symbol s10; initial 0; fixed
- Cortisone [default]: initial 24; fixed; CHEBI:16962
- TAT_PROT [default]: initial 0.462028; UniProt P17735 TAT
- Ligand2 [default]: initial 100
- PXRprot_Ligand2 [default]: initial 0.001; UniProt O75469 NR1I2
- CYPgene_PXRprot_Ligand2 [default]: initial 2.4e-05; Ensembl ENSG00000160868; UniProt O75469 NR1I2
- DEX [default]: initial 0; CHEBI:41879
- GRprot_DEX [default]: initial 0; CHEBI:41879; UniProt P04150 NR3C1
- PXRprot_DEX [default]: initial 0; CHEBI:41879; UniProt O75469 NR1I2
- DEX_degr [default]: initial 0; fixed
- CYPgene_PXRprot_DEX [default]: initial 0; CHEBI:41879; Ensembl ENSG00000160868; UniProt O75469 NR1I2
- PXRgene_GRprot_DEX [default]: initial 0; CHEBI:41879; Ensembl ENSG00000144852; UniProt P04150 NR3C1
- GRgene_GRprot_DEX [default]: initial 0; CHEBI:41879; Ensembl ENSG00000113580; UniProt P04150 NR3C1
- TATgene_GRprot_DEX [default]: initial 0; CHEBI:41879; Ensembl ENSG00000198650; UniProt P04150 NR3C1
- CortOUT [blood]: symbol s2; initial 0; CHEBI:17650
- DEXout [blood]: initial 0; fixed; CHEBI:41879
- CBG [blood]: initial 550; UniProt P08185 SERPINA6
- CBG_CortOUT [blood]: initial 0; CHEBI:17650; UniProt P08185 SERPINA6
- Alb [blood]: initial 60000; UniProt P02768 ALB
- Alb_CortOUT [blood]: initial 0; CHEBI:17650; UniProt P02768 ALB
- CortAdded [blood]: initial 0; fixed; CHEBI:17650

Reactions
1. re1: S_RNA [default] => CYP_RNA [default]
   modifiers: CYP_GENE [default] (raises the rate), S_RNA [default]
   rate = default * mRNA(s28, s155, Ka)
   with Ka = 0.00321
2. re2: CYP_RNA [default] => P [default]
   modifier: CYP_RNA [default]
   rate = default * k1 * s173
   with k1 = 0.04
3. re3: S_PROT [default] => CYP_PROT [default]
   modifiers: CYP_RNA [default] (raises the rate), S_PROT [default]
   rate = default * ptotein(Ka, s36, s173)
   with Ka = 2.5
4. re4: CYP_PROT [default] => P [default]
   modifier: CYP_PROT [default]
   rate = default * k1 * s172
   with k1 = 0.0015
5. re5: S_RNA [default] => PXR_RNA [default]
   modifiers: PXR_GENE [default] (raises the rate), S_RNA [default]
   rate = default * mRNA(s28, s46, Ka)
   with Ka = 5.52e-05
6. re6: PXR_RNA [default] => P [default]
   modifier: PXR_RNA [default]
   rate = default * k1 * s32
   with k1 = 0.006
7. re7: S_PROT [default] => PXR_PROT [default]
   modifiers: PXR_RNA [default] (raises the rate), S_PROT [default]
   rate = default * ptotein(Ka, s36, s32)
   with Ka = 10
8. re8: PXR_PROT [default] => P [default]
   modifier: PXR_PROT [default]
   rate = default * k1 * s42
   with k1 = 0.003
9. re9: S_RNA [default] => GR_RNA [default]
   modifiers: GR_GENE [default] (raises the rate), S_RNA [default]
   rate = default * mRNA(s28, s40, Ka)
   with Ka = 3.2e-06
10. re10: GR_RNA [default] => P [default]
   modifier: GR_RNA [default]
   rate = default * k1 * s33
   with k1 = 0.003
11. re11: S_PROT [default] => GR_PROT [default]
   modifiers: GR_RNA [default] (raises the rate), S_PROT [default]
   rate = default * ptotein(Ka, s36, s33)
   with Ka = 19.98
12. re12: GR_PROT [default] => P [default]
   modifier: GR_PROT [default]
   rate = default * k1 * s39
   with k1 = 0.001
13. re13: S_RNA [default] => TAT_RNA [default]
   modifiers: TAT_GENE [default] (raises the rate), S_RNA [default]
   rate = default * mRNA(s28, s178, Ka)
   with Ka = 0.000855
14. re14: TAT_RNA [default] => P [default]
   modifier: TAT_RNA [default]
   rate = default * k1 * s185
   with k1 = 0.064
15. re15: Cort [default] + GR_PROT [default] <=> GRprot_Cort [default]
   modifiers: Cort [default], GR_PROT [default], GRprot_Cort [default]
   rate = default * (k1 * s114 * s39 - k2 * s87)
   with k1 = 60, k2 = 600
16. re16: GRprot_Cort [default] => Cort [default] + P [default]
   modifier: GRprot_Cort [default]
   rate = default * k1 * s87
   with k1 = 0.001
17. re17: PXR_PROT [default] + Cort [default] <=> PXRprot_Cort [default]
   modifiers: PXR_PROT [default], Cort [default], PXRprot_Cort [default]
   rate = default * (k1 * s42 * s114 - k2 * s119)
   with k1 = 60, k2 = 600000
18. re18: PXRprot_Cort [default] => Cort [default] + P [default]
   modifier: PXRprot_Cort [default]
   rate = default * k1 * s119
   with k1 = 0.0015
19. re19: Cort [default] => Cort_degr [default]
   modifiers: CYP_PROT [default] (raises the rate), Ligand2 [default] (lowers the rate), DEX [default] (lowers the rate), Cort [default]
   rate = default * LigandDegrOld(s172, Vm, s114, Kms1, Ligand2, Kms2, DEX, Kms3)
   with Vm = 0.083, Kms1 = 15000, Kms2 = 15000, Kms3 = 23000
20. re20: CYP_GENE [default] + PXRprot_Cort [default] <=> CYPgene_PXRprot_Cort [default]
   modifiers: CYP_GENE [default], PXRprot_Cort [default], CYPgene_PXRprot_Cort [default]
   rate = default * (GeneProteinBinding_diff_limited * s155 * s119 - cypGene_PXRprotein * s165)
21. re21: S_RNA [default] => CYP_RNA [default]
   modifiers: CYPgene_PXRprot_Cort [default] (raises the rate), S_RNA [default]
   rate = default * mRNA(s28, s165, cypMrna_synt)
22. re22: PXR_GENE [default] + GRprot_Cort [default] <=> PXRgene_GRprot_Cort [default]
   modifiers: PXR_GENE [default], GRprot_Cort [default], PXRgene_GRprot_Cort [default]
   rate = default * (GeneProteinBinding_diff_limited * s46 * s87 - PXRGene_GRprotein * s109)
23. re23: S_RNA [default] => PXR_RNA [default]
   modifiers: PXRgene_GRprot_Cort [default] (raises the rate), S_RNA [default]
   rate = default * mRNA(s28, s109, pxrMrna_synt)
24. re24: GR_GENE [default] + GRprot_Cort [default] <=> GRgene_GRprot_Cort [default]
   modifiers: GR_GENE [default], GRprot_Cort [default], GRgene_GRprot_Cort [default]
   rate = default * (GeneProteinBinding_diff_limited * s40 * s87 - GRGene_GRprotein * s84)
25. re25: S_RNA [default] => GR_RNA [default]
   modifiers: GRgene_GRprot_Cort [default] (raises the rate), S_RNA [default]
   rate = default * mRNA(s28, s84, grMrna_synt)
26. re26: TAT_GENE [default] + GRprot_Cort [default] <=> TATgene_GRprot_Cort [default]
   modifiers: TAT_GENE [default], GRprot_Cort [default], TATgene_GRprot_Cort [default]
   rate = default * (GeneProteinBinding_diff_limited * s178 * s87 - TATGene_GRprotein * s183)
27. re27: S_RNA [default] => TAT_RNA [default]
   modifiers: TATgene_GRprot_Cort [default] (raises the rate), S_RNA [default]
   rate = default * mRNA(s28, s183, tatMrna_synt)
28. re42: Cortisone [default] <=> Cort [default]
   modifiers: Cortisone [default], Cort [default]
   rate = default * (k1 * Cortisone - k2 * s114)
   with k1 = 0.016, k2 = 0.016
29. re44: TAT_PROT [default] => P [default]
   modifier: TAT_PROT [default]
   rate = default * k1 * TAT_PROT
   with k1 = 0.012
30. re43: S_PROT [default] => TAT_PROT [default]
   modifiers: TAT_RNA [default] (raises the rate), S_PROT [default]
   rate = default * ptotein(Ka, s36, s185)
   with Ka = 0.5
31. cortisolTransport: CortOUT [blood] <=> Cort [default]
   modifiers: CortOUT [blood], Cort [default]
   rate = k1 * s2 - k2 * s114
   with k1 = 1000, k2 = 1000
32. L2_PXR_binding: PXR_PROT [default] + Ligand2 [default] <=> PXRprot_Ligand2 [default]
   modifiers: PXR_PROT [default], Ligand2 [default], PXRprot_Ligand2 [default]
   rate = default * (k1 * s42 * Ligand2 - k2 * PXRprot_Ligand2)
   with k1 = 60, k2 = 600000
33. L2_PXR_deg: PXRprot_Ligand2 [default] => Ligand2 [default] + P [default]
   modifier: PXRprot_Ligand2 [default]
   rate = default * k1 * PXRprot_Ligand2
   with k1 = 0.0015
34. CYPmRNA_synt_PXR_L2: S_RNA [default] => CYP_RNA [default]
   modifiers: CYPgene_PXRprot_Ligand2 [default] (raises the rate), S_RNA [default]
   rate = default * mRNA(s28, CYPgene_PXRprot_Ligand2, cypMrna_synt)
35. CYPmRNA_PXR_L2_binding: CYP_GENE [default] + PXRprot_Ligand2 [default] <=> CYPgene_PXRprot_Ligand2 [default]
   modifiers: CYP_GENE [default], PXRprot_Ligand2 [default], CYPgene_PXRprot_Ligand2 [default]
   rate = default * (GeneProteinBinding_diff_limited * s155 * PXRprot_Ligand2 - cypGene_PXRprotein * CYPgene_PXRprot_Ligand2)
36. re28: GR_PROT [default] + DEX [default] <=> GRprot_DEX [default]
   modifiers: GR_PROT [default], DEX [default], GRprot_DEX [default]
   rate = default * (k1 * s39 * DEX - k2 * GRprot_DEX)
   with k1 = 60, k2 = 60
37. re29: GRprot_DEX [default] => P [default] + DEX [default]
   modifier: GRprot_DEX [default]
   rate = default * k1 * GRprot_DEX
   with k1 = 0.001
38. re30: PXR_PROT [default] + DEX [default] <=> PXRprot_DEX [default]
   modifiers: PXR_PROT [default], DEX [default], PXRprot_DEX [default]
   rate = default * (k1 * s42 * DEX - k2 * PXRprot_DEX)
   with k1 = 60, k2 = 60000
39. re31: PXRprot_DEX [default] => DEX [default] + P [default]
   modifier: PXRprot_DEX [default]
   rate = default * k1 * PXRprot_DEX
   with k1 = 0.0015
40. re32: DEX [default] => DEX_degr [default]
   modifiers: CYP_PROT [default] (raises the rate), Ligand2 [default] (lowers the rate), Cort [default] (lowers the rate), DEX [default]
   rate = default * LigandDegrOld(s172, Vm, DEX, Kms1, Ligand2, Kms2, s114, Kms3)
   with Vm = 0.00425, Kms1 = 23000, Kms2 = 15000, Kms3 = 15000
41. re33: CYP_GENE [default] + PXRprot_DEX [default] <=> CYPgene_PXRprot_DEX [default]
   modifiers: CYP_GENE [default], PXRprot_DEX [default], CYPgene_PXRprot_DEX [default]
   rate = default * (GeneProteinBinding_diff_limited * s155 * PXRprot_DEX - cypGene_PXRprotein * CYPgene_PXRprot_DEX)
42. re34: S_RNA [default] => CYP_RNA [default]
   modifiers: CYPgene_PXRprot_DEX [default] (raises the rate), S_RNA [default]
   rate = default * mRNA(s28, CYPgene_PXRprot_DEX, cypMrna_synt)
43. re35: GRprot_DEX [default] + PXR_GENE [default] <=> PXRgene_GRprot_DEX [default]
   modifiers: GRprot_DEX [default], PXR_GENE [default], PXRgene_GRprot_DEX [default]
   rate = default * (GeneProteinBinding_diff_limited * GRprot_DEX * s46 - PXRGene_GRprotein * PXRgene_GRprot_DEX)
44. re36: S_RNA [default] => PXR_RNA [default]
   modifiers: PXRgene_GRprot_DEX [default] (raises the rate), S_RNA [default]
   rate = default * mRNA(s28, PXRgene_GRprot_DEX, pxrMrna_synt)
45. re37: GRprot_DEX [default] + GR_GENE [default] <=> GRgene_GRprot_DEX [default]
   modifiers: GRprot_DEX [default], GR_GENE [default], GRgene_GRprot_DEX [default]
   rate = default * (GeneProteinBinding_diff_limited * GRprot_DEX * s40 - GRGene_GRprotein * GRgene_GRprot_DEX)
46. re38: S_RNA [default] => GR_RNA [default]
   modifiers: GRgene_GRprot_DEX [default] (raises the rate), S_RNA [default]
   rate = default * mRNA(s28, GRgene_GRprot_DEX, grMrna_synt)
47. re39: GRprot_DEX [default] + TAT_GENE [default] <=> TATgene_GRprot_DEX [default]
   modifiers: GRprot_DEX [default], TAT_GENE [default], TATgene_GRprot_DEX [default]
   rate = default * (GeneProteinBinding_diff_limited * GRprot_DEX * s178 - TATGene_GRprotein * TATgene_GRprot_DEX)
48. re40: S_RNA [default] => TAT_RNA [default]
   modifiers: TATgene_GRprot_DEX [default] (raises the rate), S_RNA [default]
   rate = default * mRNA(s28, TATgene_GRprot_DEX, tatMrna_synt)
49. re41: DEXout [blood] <=> DEX [default]
   modifiers: DEXout [blood], DEX [default]
   rate = k1 * DEXout - k2 * DEX
   with k1 = 100, k2 = 100
50. Cortisol_CBG: CortOUT [blood] + CBG [blood] <=> CBG_CortOUT [blood]
   modifiers: CortOUT [blood], CBG [blood], CBG_CortOUT [blood]
   rate = blood * (k1 * s2 * CBG - k2 * CBG_CortOUT)
   with k1 = 60, k2 = 270
51. Cort_Alb: Alb [blood] + CortOUT [blood] <=> Alb_CortOUT [blood]
   modifiers: Alb [blood], CortOUT [blood], Alb_CortOUT [blood]
   rate = blood * (k1 * Alb * s2 - k2 * Alb_CortOUT)
   with k1 = 60, k2 = 900000
52. cort_distribution: CortAdded [blood] => CortOUT [blood]
   modifier: CortAdded [blood]
   rate = blood * k1 * CortAdded
   with k1 = 1000

Rules and equations
- GRprotein = s39 + s84 + s109 + s87 + s183 + GRprot_DEX + PXRgene_GRprot_DEX + GRgene_GRprot_DEX + TATgene_GRprot_DEX
- PXRprotein = s42 + s165 + s119 + PXRprot_Ligand2 + CYPgene_PXRprot_Ligand2 + PXRprot_DEX + CYPgene_PXRprot_DEX

Functions
- mRNA(S_RNA, Activator, Ka) = Ka * S_RNA * Activator
- ptotein(Ka, S_PROT, Activator) = Ka * S_PROT * Activator
- LigandDegrOld(Act, Vm, S1, Kms1, S2, Kms2, S3, Kms3) = Act * Vm * S1 / Kms1 / (1 + S1 / Kms1 + S2 / Kms2 + S3 / Kms3)

Parameters
GeneProteinBinding_diff_limited = 60; cypGene_PXRprotein = 1; cypMrna_synt = 0.05; PXRGene_GRprotein = 200; TATGene_GRprotein = 300; GRGene_GRprotein = 60; grMrna_synt = 1.2e-06; tatMrna_synt = 0.005; pxrMrna_synt = 0.00011

This is Kolodkin2013 - Nuclear receptor-mediated cortisol signalling network (BioModels BIOMD0000000576).

Organism: Homo sapiens
Publication: PMID 23653204
Annotated as: GO:0051414

Kolodkin2013 - Nuclear receptor-mediated cortisol signalling network
This model is described in the article:
Optimization of stress response through the nuclear receptor-mediated cortisol signalling network.
Kolodkin A, Sahin N, Phillips A, Hood SR, Bruggeman FJ, Westerhoff HV, Plant N.
Nat Commun 2013; 4: 1792
Abstract:
It is an accepted paradigm that extended stress predisposes an individual to pathophysiology. However, the biological adaptations to minimize this risk are poorly understood. Using a computational model based upon realistic kinetic parameters we are able to reproduce the interaction of the stress hormone cortisol with its two nuclear receptors, the high-affinity glucocorticoid receptor and the low-affinity pregnane X-receptor. We demonstrate that regulatory signals between these two nuclear receptors are necessary to optimize the body's response to stress episodes, attenuating both the magnitude and duration of the biological response. In addition, we predict that the activation of pregnane X-receptor by multiple, low-affinity endobiotic ligands is necessary for the significant pregnane X-receptor-mediated transcriptional response observed following stress episodes. This integration allows responses mediated through both the high and low-affinity nuclear receptors, which we predict is an important strategy to minimize the risk of disease from chronic stress.